Osteopontin signaling
Organism: Bos taurus. WikiPathways WP3156.
This pathway was inferred from Homo sapiens pathway WP1434 with a 90.0% conversion rate.
Classified as: signaling pathway pertinent to development; signaling pathway

Study of regulation of promatrix metalloproteinase-9 (MMP-9) by osteopontin (OPN) through IKK signaling pathway.

Steps of the pathway:
- SPP1 -> INTB3 (ITGB3):ITGAV complex
- INTB3 (ITGB3):ITGAV complex -> NIK
- NIK -> P (MAP2K1)
- NIK -> NIK
- P (MAP2K1) -> P (MAPK3, MAPK1)
- P (MAPK3, MAPK1) -> IkBa; P (RELA, NFKB1)
- IkBa; P (RELA, NFKB1) -> (NFKB1, RELA)
- (NFKB1, RELA) -> (NFKB1, RELA)
- (NFKB1, RELA) -> Pro - MMP-9
- (NFKB1, RELA) -> PLAU
- Pro - MMP-9 -> MMP9
- NIK -> IkBa

Also drawn, without a connecting line: IkBa (NFKB1, RELA)

Gene products (12): SPP1, CHUK, IKBKB, MAP2K1, MAPK3, MAPK1, RELA, NFKB1, PLAU, MMP9, ITGB3, ITGAV

Diagram labels: IkBa degradation; MMP-9 mRNA; uPA mRNA
References:
- Das R et al. (2005) Osteopontin: it's role in regulation of cell motility and nuclear factor kappa B-mediated urokinase type plasminogen activator expression. IUBMB Life. PMID 16012053